STARD7, StAR-related lipid transfer (START) domain containing 7 (Macaca mulatta)

Lipid-related gene in the LIPID MAPS Proteome Database (LMP014933). Gene ID 704860. UniProt H9EQZ0.

Alternate names: stAR-related lipid transfer protein 7, mitochondrial;
Map Location: chromosome:13
Similarity: Contains START domain.
GO function: lipid binding (IEA)
Domains: START-like domain; START_lipid-bd_dom